THR transport in Acinetobacter baumannii AYE
Subsystem of iCN718, a genome-scale metabolic model of Acinetobacter baumannii AYE. It holds 2 reactions.

1. L-threonine transport via ABC system
   ATP C10H12N5O13P3 [cytosol] + H2O [cytosol] + L-Threonine [extracellular space] => ADP C10H12N5O10P2 [cytosol] + H+ [cytosol] + Phosphate [cytosol] + L-Threonine [cytosol]

2. L threonine reversible transport via proton symport
   H+ [extracellular space] + L-Threonine [extracellular space] => H+ [cytosol] + L-Threonine [cytosol]